Organism: Homo sapiens
EC: 3.1.3.96

## Reactions catalysed
β-D-Glucose 6-phosphate => β-D-glucose 1-phosphate

## Function
Dephosphorylates pseudouridine 5'-phosphate, a potential intermediate in rRNA degradation. Pseudouridine is then excreted intact in urine.

Enzyme or complex: β-phosphoglucomutase (Pseudouridine-5'-phosphatase, HDHD1, UniProt Q08623)